Reaction: H2O + NADP+ + (2R,4S)-2,4-Diaminopentanoate <-> H+ + NADPH + NH3 + 2-Amino-4-oxopentanoate (SABIO-RK)